MNXR201506: reaction in the MetaNetX namespace

Reaction: S-adenosyl-L-homocysteine + H(+) + 1,2-di-(9Z,12Z-octadecadienoyl)-sn-glycero-3-phosphocholine = S-adenosyl-L-methionine + 1,2-di-(9Z,12Z-octadecadienoyl)-sn-glycero-3-phospho-N,N-dimethylethanolamine
Mass and charge balanced.

The same reaction in each source database:
- Rhea 70747: 1,2-di-(9Z,12Z-octadecadienoyl)-sn-glycero-3-phospho-N,N-dimethylethanolamine + S-adenosyl-L-methionine = 1,2-di-(9Z,12Z-octadecadienoyl)-sn-glycero-3-phosphocholine + S-adenosyl-L-homocysteine + H(+)
